Curated chemical-gene interactions, Comparative Toxicogenomics Database
Organism: Danio rerio

Effects on cell and tissue processes:
- [4-bromo-2-(4-chlorophenyl)-5-(trifluoromethyl)-1H-pyrrole-3-carbonitrile affects amino acid biosynthetic process] which results in decreased abundance of the compound, in Embryo, Nonmammalian (PMID 33027873)
- [bisphenol A affects amino acid metabolic process] which affects the abundance of the compound, in Tissues (PMID 36152365)
- [bisphenol AF affects amino acid metabolic process] which results in increased abundance of the compound, in Tissues (PMID 36152365)
- [bisphenol S affects amino acid metabolic process] which affects the abundance of the compound, in Tissues (PMID 36152365)
- [prothioconazole affects regulation of cellular amino acid metabolic process] which results in increased abundance of the compound, in Embryo, Nonmammalian (PMID 31574395)
- [prothioconazole affects regulation of lipid metabolic process] which results in increased abundance of the compound, in Embryo, Nonmammalian (PMID 31574395)

Compound: Leucine (MeSH D007930)
